# ABC_SUPERFAMILY_NAP_SUBFAMILY

Organism: Arabidopsis thaliana
Source: PlantGSEA

ABC Superfamily ,NAP subfamily

Genes (15):
- NAP7 (non-intrinsic ABC protein 7)
- ABCI7 (non-intrinsic ABC protein 6)
- NAP12 (non-intrinsic ABC protein 12)
- ABCB28 (non-intrinsic ABC protein 8)
- ABCI10 (ABC transporter family protein)
- ABCI20 (non-intrinsic ABC protein 9)
- ABCI21 (P-loop containing nucleoside triphosphate hydrolases superfamily protein)
- ABCI18 (non-intrinsic ABC protein 4)
- ABCI1 (non-intrinsic ABC protein 10)
- ABCI11 (non-intrinsic ABC protein 14)
- ABCE3 (non-intrinsic ABC protein 15)
- NAP5 (non-intrinsic ABC protein 5)
- ABCI17 (non-intrinsic ABC protein 3)
- ABCI13 (non-intrinsic ABC protein 11)
- ABCI8 (ATP binding cassette protein 1)

Collection: other
